MNXR134415: 21-Hydroxypregnenolone:NADP+ 3-oxidoreductase

Reaction: H(+) (MNXM1) + 21-hydroxyprogesterone (MNXM730534) + NADPH (MNXM738702) = NADP(+) (MNXM5) + 21-hydroxypregnenolone (MNXM735991)
Mass and charge balanced.
Compounds:
- H(+) (MNXM1; mnx:PROTON), H, charge 1, SMILES [H+]
- 21-hydroxyprogesterone (MNXM730534; chebi:16973), C21H30O3, charge 0, SMILES C[C@]12CC[C@H]3[C@@H](CCC4=CC(=O)CC[C@@]43C)[C@@H]1CC[C@@H]2C(=O)CO
- NADPH (MNXM738702; chebi:57783), C21H26N7O17P3, charge -4, SMILES NC(=O)C1=CN([C@@H]2O[C@H](COP(=O)([O-])OP(=O)([O-])OC[C@H]3O[C@@H](N4C=NC5=C4N=CN=C5N)[C@H](OP(=O)([O-])[O-])[C@@H]3O)[C@@H](O)[C@H]2O)C=CC1
- NADP(+) (MNXM5; chebi:58349), C21H25N7O17P3, charge -3, SMILES NC(=O)C1=CC=C[N+]([C@@H]2O[C@H](COP(=O)([O-])OP(=O)([O-])OC[C@H]3O[C@@H](N4C=NC5=C4N=CN=C5N)[C@H](OP(=O)([O-])[O-])[C@@H]3O)[C@@H](O)[C@H]2O)=C1
- 21-hydroxypregnenolone (MNXM735991; chebi:28043), C21H32O3, charge 0, SMILES C[C@]12CC[C@H]3[C@@H](CC=C4C[C@@H](O)CC[C@@]43C)[C@@H]1CC[C@@H]2C(=O)CO
EC numbers: 1.1.1.145 (3beta-hydroxy-Delta(5)-steroid dehydrogenase); 5.3.3.1 (steroid Delta-isomerase)

The same reaction in each source database:
- ModelSEED rxn02906 (21-Hydroxypregnenolone:NADP+ 3-oxidoreductase): NADP + 21-Hydroxypregnenolone = NADPH + H+ + DOC
